Dengue Virus-Host Interactions

Organism: Homo sapiens
Source: Reactome R-HSA-9918481; GO: symbiont-mediated perturbation of host process (GO:0044003)

Part of: Dengue Virus Infection
Sub-pathways:
- Dengue virus modulates apoptosis
- Dengue virus activates/modulates innate and adaptive immune responses

After translation and post-translational modification in the cytosol, endoplasmic reticulum, and ERGIC (ER-Golgi intermediate compartment), Dengue virus (DENV) proteins localize to several other compartments interacting with host proteins. Large amounts of NS1 get secreted in the bloodstream and bind to and enter other cells, modulating innate and adaptive immune processes before those cells get infected. Other proteins affecting immune responses in infected cells are C, prM, the NS2B3 protease complex, and NS5. C and NS5 localize to the nucleus, where they also modulate apoptosis. Extracellular NS1 and nuclear NS5 contribute to Dengue hemorrhagic fever (DHF) by binding cell-junction proteins. The NS3 protein can be imported into mitochondria. For a general review, see Zeidler et al., 2017. Recent proteomic results include Karyala et al., 2016; Dey & Mukhopadhyay, 2017; Shah et al., 2018; reviewed in Carlin & Shresta, 2019.
Evidence (PubMed): 28335410, 27618709, 30550790, 30576956, 29049286

Steps, following the curated links (steps without a link are placed after those that make their inputs):

Step 1. Secreted NS1 binds to other cell
Soluble NS1 binds to the surface of uninfected cells, primarily via interactions with heparan sulfate and chondroitin sulfate E (Avirutnan et al., 2007).
Inputs: NS1:HDL [extracellular region]
Outputs: spherical HDL [extracellular region] + NS1 hexamer lipoparticle [plasma membrane]
Positive regulators: HSPGs [plasma membrane]
Where:
  NS1:HDL = complex of spherical HDL, 8 NS1 dimer
  spherical HDL = complex of 160 CHEST, 4 APOA1(25-267), 140 PL, 20 TAGs, 40 CHOL
  CHEST = cholesteryl ester
  PL = phospholipid
  TAGs = triglyceride
  CHOL = cholesterol
  NS1 dimer = complex of 2 N-glycan NS1 (Unknown), 25 NS1 lipoparticle lipid
  N-glycan NS1 (Unknown): with N4-glycosyl-L-asparagine at 905, N4-glycosyl-L-asparagine at 982
  NS1 lipoparticle lipid = any of CHEST, PL, TAGs
  NS1 hexamer lipoparticle = complex of 3 NS1 dimer
  HSPGs = any of HS(1)-PGs, HS(2)-PGs, HS(3)-PGs, HS(4)-PGs, HS(5)-PGs, HS/HPIN-PGs
  HS(1)-PGs = any of HS(1)-AGRN, HS(1)-GPC1, HS(1)-GPC2, HS(1)-GPC3, HS(1)-GPC4, HS(1)-GPC5, HS(1)-GPC6, HS(1)-HSPG2, HS(1)-SDC1, HS(1)-SDC2, HS(1)-SDC3, HS(1)-SDC4
  HS(1)-AGRN: with O-xylosyl-L-serine
  HS(1)-GPC1: with O-xylosyl-L-serine
  HS(1)-GPC2: with O-xylosyl-L-serine
  HS(1)-GPC3: with O-xylosyl-L-serine
  HS(1)-GPC4: with O-xylosyl-L-serine
  HS(1)-GPC5: with O-xylosyl-L-serine
  HS(1)-GPC6: with O-xylosyl-L-serine
  HS(1)-HSPG2: with O-xylosyl-L-serine
  HS(1)-SDC1: with O-xylosyl-L-serine
  HS(1)-SDC2: with O-xylosyl-L-serine
  HS(1)-SDC3: with O-xylosyl-L-serine
  HS(1)-SDC4: with O-xylosyl-L-serine
  HS(2)-PGs = any of HS(2)-AGRN, HS(2)-GPC1, HS(2)-GPC2, HS(2)-GPC3, HS(2)-GPC4, HS(2)-GPC5, HS(2)-GPC6, HS(2)-HSPG2, HS(2)-SDC1, HS(2)-SDC2, HS(2)-SDC3, HS(2)-SDC4
  HS(2)-AGRN: with O-xylosyl-L-serine
  HS(2)-GPC1: with O-xylosyl-L-serine
  HS(2)-GPC2: with O-xylosyl-L-serine
  HS(2)-GPC3: with O-xylosyl-L-serine
  HS(2)-GPC4: with O-xylosyl-L-serine
  HS(2)-GPC5: with O-xylosyl-L-serine
  HS(2)-GPC6: with O-xylosyl-L-serine
  HS(2)-HSPG2: with O-xylosyl-L-serine
  HS(2)-SDC1: with O-xylosyl-L-serine
  HS(2)-SDC2: with O-xylosyl-L-serine
  HS(2)-SDC3: with O-xylosyl-L-serine
  HS(2)-SDC4: with O-xylosyl-L-serine
  HS(3)-PGs = any of HS(3)-AGRN, HS(3)-GPC1, HS(3)-GPC2, HS(3)-GPC3, HS(3)-GPC4, HS(3)-GPC5, HS(3)-GPC6, HS(3)-HSPG2, HS(3)-SDC1, HS(3)-SDC2, HS(3)-SDC3, HS(3)-SDC4
  HS(3)-AGRN: with O-xylosyl-L-serine
  HS(3)-GPC1: with O-xylosyl-L-serine
  HS(3)-GPC2: with O-xylosyl-L-serine
  HS(3)-GPC3: with O-xylosyl-L-serine
  HS(3)-GPC4: with O-xylosyl-L-serine
  HS(3)-GPC5: with O-xylosyl-L-serine
  HS(3)-GPC6: with O-xylosyl-L-serine
  HS(3)-HSPG2: with O-xylosyl-L-serine
  HS(3)-SDC1: with O-xylosyl-L-serine
  HS(3)-SDC2: with O-xylosyl-L-serine
  HS(3)-SDC3: with O-xylosyl-L-serine
  HS(3)-SDC4: with O-xylosyl-L-serine
  HS(4)-PGs = any of HS(4)-AGRN, HS(4)-GPC1, HS(4)-GPC2, HS(4)-GPC3, HS(4)-GPC4, HS(4)-GPC5, HS(4)-GPC6, HS(4)-HSPG2, HS(4)-SDC1, HS(4)-SDC2, HS(4)-SDC3, HS(4)-SDC4
  HS(4)-AGRN: with O-xylosyl-L-serine
  HS(4)-GPC1: with O-xylosyl-L-serine
  HS(4)-GPC2: with O-xylosyl-L-serine
  HS(4)-GPC3: with O-xylosyl-L-serine
  HS(4)-GPC4: with O-xylosyl-L-serine
  HS(4)-GPC5: with O-xylosyl-L-serine
  HS(4)-GPC6: with O-xylosyl-L-serine
  HS(4)-HSPG2: with O-xylosyl-L-serine
  HS(4)-SDC1: with O-xylosyl-L-serine
  HS(4)-SDC2: with O-xylosyl-L-serine
  HS(4)-SDC3: with O-xylosyl-L-serine
  HS(4)-SDC4: with O-xylosyl-L-serine
  HS(5)-PGs = any of HS(5)-AGRN, HS(5)-GPC1, HS(5)-GPC2, HS(5)-GPC3, HS(5)-GPC4, HS(5)-GPC5, HS(5)-GPC6, HS(5)-HSPG2, HS(5)-SDC1, HS(5)-SDC2, HS(5)-SDC3, HS(5)-SDC4
  HS(5)-AGRN: with O-xylosyl-L-serine
  HS(5)-GPC1: with O-xylosyl-L-serine
  HS(5)-GPC2: with O-xylosyl-L-serine
  HS(5)-GPC3: with O-xylosyl-L-serine
  HS(5)-GPC4: with O-xylosyl-L-serine
  HS(5)-GPC5: with O-xylosyl-L-serine
  HS(5)-GPC6: with O-xylosyl-L-serine
  HS(5)-HSPG2: with O-xylosyl-L-serine
  HS(5)-SDC1: with O-xylosyl-L-serine
  HS(5)-SDC2: with O-xylosyl-L-serine
  HS(5)-SDC3: with O-xylosyl-L-serine
  HS(5)-SDC4: with O-xylosyl-L-serine
  HS/HPIN-PGs = any of HS(6)-AGRN, HS(6)-GPC1, HS(6)-GPC2, HS(6)-GPC3, HS(6)-GPC4, HS(6)-GPC5, HS(6)-GPC6, HS(6)-HSPG2, HS(6)-SDC1, HS(6)-SDC2, HS(6)-SDC3, HS(6)-SDC4
  HS(6)-AGRN: with O-xylosyl-L-serine
  HS(6)-GPC1: with O-xylosyl-L-serine
  HS(6)-GPC2: with O-xylosyl-L-serine
  HS(6)-GPC3: with O-xylosyl-L-serine
  HS(6)-GPC4: with O-xylosyl-L-serine
  HS(6)-GPC5: with O-xylosyl-L-serine
  HS(6)-GPC6: with O-xylosyl-L-serine
  HS(6)-HSPG2: with O-xylosyl-L-serine
  HS(6)-SDC1: with O-xylosyl-L-serine
  HS(6)-SDC2: with O-xylosyl-L-serine
  HS(6)-SDC3: with O-xylosyl-L-serine
  HS(6)-SDC4: with O-xylosyl-L-serine
Evidence (PubMed): 18052531
Follows, from another pathway: Secreted NS1 binds to HDL (in Maturation of DENV proteins)
Leads to: step 7, step 8, step 2, step 6
Leads on, in another pathway, to: NS1 binds C4BP (in Dengue virus activates/modulates innate and adaptive immune responses)

Step 2. NS1 gets endocytosed
DENV NS1, after binding to endothelial cells, gets endocytosed in a dynamin- and clathrin-dependent manner, which is required to trigger endothelial dysfunction in vitro and vascular leak in vivo (Wang et al., 2019).
Inputs: NS1 hexamer lipoparticle [plasma membrane]
Outputs: NS1 hexamer lipoparticle [clathrin-coated endocytic vesicle]
Evidence (PubMed): 31356638

Step 3. NS1 binds RPL18
In human Huh-7 cells infected with DENV2 (strain 16681), DENV NS1 interacts with the large ribosomal subunit protein eL18 (RPL18). Silencing RPL18 in these cells significantly reduces viral translation, replication, and viral yield. The requirement of RPL18 for viral translation/replication was also confirmed in monkey Vero cells using a DENV4 replicon, suggesting that RPL18 is required during the DENV replicative cycle (Cervantes-Salazar et al., 2015).
Inputs: NS1 hexamer lipoparticle + RPL18
Outputs: NS1:RPL18
Location: cytosol
Where:
  NS1:RPL18 = complex of NS1 hexamer lipoparticle, RPL18
Evidence (PubMed): 26092250
Follows, from another pathway: Soluble NS1 forms a hexamer (cytosol) (in Maturation of DENV proteins)

Step 4. NS1 binds NEK2
DENV NS1 binds to Serine/threonine-protein kinase NEK2. The significance of this interaction is unclear (Dechtawewat et al., 2016).
Inputs: NS1 hexamer lipoparticle + NEK2
Outputs: NS1:NEK2
Location: cytosol
Where:
  NS1:NEK2 = complex of NS1 hexamer lipoparticle, NEK2
Evidence (PubMed): 27108190
Follows, from another pathway: Soluble NS1 forms a hexamer (cytosol) (in Maturation of DENV proteins)

Step 5. NS1 binds HNRNPH1
DENV NS1 protein (New Guinea C strain) co-immunoprecipitates and co-localizes with Heterogeneous nuclear ribonucleoprotein H (HNRNPH1, hnRNP H) (Diwaker et al., 2016). The biological significance of this interaction is unknown.
Inputs: NS1 hexamer lipoparticle + HNRNPH1
Outputs: NS1:HNRNPH1
Location: cytosol
Where:
  NS1:HNRNPH1 = complex of NS1 hexamer lipoparticle, HNRNPH1
Evidence (PubMed): 26919938
Follows, from another pathway: Soluble NS1 forms a hexamer (cytosol) (in Maturation of DENV proteins)

Step 6. NS1 binds TLR4
Secreted Dengue virus (DENV) NS1 protein, primarily from DENV-2 but also demonstrated with other serotypes, binds and activates the TLR4 receptor on human and mouse platelets and immune cells. This activation induces cytokine production and contributes to severe manifestations of Dengue virus disease, such as vascular leak, thrombocytopenia, and hemorrhage (Modhiran et al., 2015; Modhiran et al., 2017; Chao et al., 2019).
Inputs: TLR4:LY96 + NS1 hexamer lipoparticle
Outputs: TLR4:LY96:NS1
Location: plasma membrane
Where:
  TLR4:LY96 = complex of 2xN4GlycoAsn-LY96, 2xN4GlycoAsn-TLR4
  2xN4GlycoAsn-LY96: with N4-glycosyl-L-asparagine at 26, N4-glycosyl-L-asparagine at 114
  2xN4GlycoAsn-TLR4: with N4-glycosyl-L-asparagine at 526, N4-glycosyl-L-asparagine at 575
  TLR4:LY96:NS1 = complex of TLR4:LY96, NS1 hexamer lipoparticle
Evidence (PubMed): 31009511, 28220810, 26355031

Step 7. NS1 binds MMP9 and TJP1
In studies involving human cell lines, DENV NS1 protein was shown to bind directly to matrix metalloproteinase-9 (MMP9) and zona occludens protein 1 (ZO-1). This interaction contributes to the disruption of junctions between human endothelial cells and leads to vascular leakage in mouse models, a potential factor in Dengue hemorrhagic fever. Additionally, NS1 was found to enhance MMP9 expression in human macrophages. These results were obtained from experiments with the Dengue serotype-2 (DENV-2) NGC strain (Pan et al., 2021).
Inputs: NS1:HDL [extracellular region] + TJP1 [cell junction] + MMP9(107-707) [extracellular region]
Outputs: NS1:MMP9:TJP1 [cell junction]
Where:
  NS1:MMP9:TJP1 = complex of NS1:HDL, TJP1, MMP9(107-707)
Evidence (PubMed): 34310658

Step 8. NS1 binds MMP9 and CTNNB1
DENV NS1 protein binds to matrix metalloproteinase-9 (MMP9) and beta-catenin (CTNNB1). This interaction apparently contributes to disruption of the junctions between endothelial cells and could be a factor in Dengue hemorrhagic fever. Additionally NS1 appears to enhance MMP9 expression. These results were obtained from experiments using human cell lines and mouse models with the Dengue serotype-2 (DENV-2) NG-C strain (Pan et al., 2021).
Inputs: MMP9(107-707) [extracellular region] + CTNNB1 [plasma membrane] + NS1 hexamer lipoparticle [plasma membrane]
Outputs: NS1:MMP9:CTNNB1 [plasma membrane]
Where:
  NS1:MMP9:CTNNB1 = complex of MMP9(107-707), CTNNB1, NS1 hexamer lipoparticle
Evidence (PubMed): 34310658

Step 9. NS4A binds VIM
Vimentin interacts with the N-terminal cytosolic portion of the NS4A protein from DENV-2 (NGC strain) in replication complexes (RCs) in the endoplasmic reticulum of human Huh-7 cells (Teo & Chu, 2014; reviewed in Ramos et al., 2020). DENV-2 infection is associated with vimentin reorganization and its phosphorylation by calcium calmodulin-dependent protein kinase II (CaMKII); this reorganization is important for maintaining and supporting the DENV RCs (Teo & Chu, 2014).
Inputs: NS4A (Unknown) [endoplasmic reticulum membrane] + VIM [cytosol]
Outputs: NS4A:VIM [endoplasmic reticulum membrane]
Where:
  NS4A:VIM = complex of NS4A (Unknown), VIM
Evidence (PubMed): 32630064, 24284321
Follows, from another pathway: NS2B3 cleaves NS4AB (in Maturation of DENV proteins)
Leads to: step 10

Step 10. CAMK2 complex phosphorylates VIM:NS4A
CAMK2 phosphorylates Vimentin at the Ser-39 residue, which is of major importance in maintaining and regulating vimentin structure (Eriksson et al., 2004; Teo & Chu, 2014). We assume the interaction happens in the ER.
Inputs: ATP [cytosol] + NS4A:VIM [endoplasmic reticulum membrane]
Outputs: ADP [cytosol] + NS4A:p39-VIM [endoplasmic reticulum membrane]
Enzyme or catalyst: CAMK2 heteromer [endoplasmic reticulum membrane], protein serine kinase activity (active unit: p-T287-CAMK2G) (EC 2.7.11.1)
Where:
  NS4A:p39-VIM = complex of NS4A (Unknown), p39-VIM
  p39-VIM: with O-phospho-L-serine at 39
  CAMK2 heteromer = complex of 8 p-CAMK2A, p-CAMK2B, 4 p-CAMK2D, p-CAMK2G
  p-CAMK2A, p-CAMK2B = any of p-T286-CAMK2A, p-T287-CAMK2B
  p-T286-CAMK2A: with O-phospho-L-threonine at 286
  p-T287-CAMK2B: with O-phospho-L-threonine at 287
  p-CAMK2D, p-CAMK2G = any of p-T287-CAMK2D, p-T287-CAMK2G
  p-T287-CAMK2D: with O-phospho-L-threonine at 287
  p-T287-CAMK2G: with O-phospho-L-threonine at 287
Evidence (PubMed): 14762106, 24284321

Step 11. E binds UBE2I
DENV envelope (E) protein binds SUMO-conjugating enzyme UBC9 (UBE2I) (Chiu et al., 2007). Notably, UBE2I also participates in the covalent attachment of SUMO1 to the Dengue NS5 protein at an unknown position (Su et al., 2016).
Inputs: UBE2I + pre-E (Unknown)
Outputs: E:UBE2I
Location: nuclear envelope
Where:
  E:UBE2I = complex of UBE2I, pre-E (Unknown)
Evidence (PubMed): 17265167, 26889037

Step 12. NS3 cleaves GrpEL1
Mitochondrial DENV NS3 protease cleaves GrpE protein homolog 1 (GrpEL1), a cochaperone required for mitochondrial Hsp70 activity. This cleavage mechanism was demonstrated using a Dengue serotype-1 (DENV-1) strain in experiments involving human HEK293 cells, monkey Vero cells, and isolated rat liver mitochondria. In clinical samples from patients infected with all four dengue serotypes, GrpEL1 levels were significantly reduced in severe dengue cases, correlating with a drastic reduction in platelet counts (Gandikota et al., 2020).
Inputs: 2 H2O + GRPEL1
Outputs: GRPEL1(28-80) + GRPEL1(81-91) + GRPEL1(92-217)
Location: mitochondrial matrix
Enzyme or catalyst: NS3 (Unknown) {ubiquitinylated lysine}, serine-type endopeptidase activity (EC 3.4.21.-)
Evidence (PubMed): 32581108
Follows, from another pathway: NS3 localizes to the mitochondrial matrix (in Maturation of DENV proteins)

Step 13. C binds histones
Nuclear DENV C (capsid) protein binds histones H2A, H2B, H3, H4 of liver cells during DENV infection, binding DNA and disrupting nucleosome formation. This result was obtained from experiments with the Dengue serotype-2 (DENV-2) NG-C strain (Colpitts et al., 2011).
Inputs: DENV C histone ligands + C dimer
Outputs: C:Histones
Location: nucleoplasm
Where:
  DENV C histone ligands = any of Histone H2A,Histone H2B, Histone H3, H4
  Histone H2A,Histone H2B = any of Histone H2A, Histone H2B
  Histone H2A = any of Histone HIST1H2A, Histone HIST2H2A, HIST3H2A
  Histone HIST1H2A = any of HIST1H2AA (H2AC1), HIST1H2AB (H2AC4), HIST1H2AC (H2AC6), HIST1H2AD (H2AC7), HIST1H2AG, HIST1H2AH, HIST1H2AJ
  Histone HIST2H2A = any of HIST2H2AA3, HIST2H2AB, HIST2H2AC
  Histone H2B = any of Histone HIST1H2B, HIST2H2BE, HIST2H2BF, HIST3H2BB
  Histone HIST1H2B = any of HIST1H2BA (H2BC1), HIST1H2BB (H2BC3), HIST1H2BC (H2BC4), HIST1H2BD (H2BC5), HIST1H2BH (H2BC9), HIST1H2BJ, HIST1H2BK, HIST1H2BL, HIST1H2BM, HIST1H2BN, HIST1H2BO
  Histone H3, H4 = any of Replicative histone H3, HIST1H4 (H4C1)
  Replicative histone H3 = any of HIST1H3A (H3C1), HIST2H3A (H3C15)
  C dimer = complex of 2 C (Unknown)
  C:Histones = complex of DENV C histone ligands, C dimer
Evidence (PubMed): 21909430
Follows, from another pathway: C dimer localizes to nucleus (in Maturation of DENV proteins)

Step 14. prM binds DYNLT1
The ectodomain of the DENV membrane protein (prM) binds Dynein light chain Tctex-type 1 (DYNLT1), which is localized at perinuclear regions in infected human cells. Silencing DYNLT1 inhibited the production of recombinant subviral particles (RSPs) in a human cell line expressing DENV-1 proteins. The binding interaction was demonstrated for several DENV serotypes, including the DENV-2 N.1409 strain (Brault et al., 2011).
Inputs: N4GlycoAsn-prM (Unknown) [endoplasmic reticulum membrane] + DYNLT1 [cytosol]
Outputs: prM:DYNLT1 [endoplasmic reticulum membrane]
Where:
  N4GlycoAsn-prM (Unknown): with N4-glycosyl-L-asparagine at 183, N4-glycosyl-L-asparagine at 121, N4-glycosyl-L-asparagine at 145, N4-glycosyl-L-asparagine at 166
  prM:DYNLT1 = complex of N4GlycoAsn-prM (Unknown), DYNLT1
Evidence (PubMed): 21767858
Follows, from another pathway: pre-M is N-glycosylated (in Maturation of DENV proteins)

Step 15. NS5 binds GBF1
The Dengue virus 2 (DENV-2) New Guinea C strain NS5 binds Golgi-specific brefeldin A-resistance guanine nucleotide exchange factor 1 (GBF1), in the early infection phase. The interaction has a proviral role independent of the role of GBF1 in the maintenance of Golgi structures (Carpp et al., 2014; reviewed in Martinez & Arias, 2020).
Inputs: NS5 (Unknown) [endoplasmic reticulum membrane] + GBF1(1-1860) [endoplasmic reticulum lumen]
Outputs: NS5:GBF1 [cytosol]
Where:
  NS5 (Unknown): with O-phospho-L-threonine at 2940, L-cysteine glutathione disulfide at 3156, L-cysteine glutathione disulfide at 3271, L-cysteine glutathione disulfide at 3338, sumoylated lysine
  NS5:GBF1 = complex of GBF1(1-1860), NS5 (Unknown)
Evidence (PubMed): 32599855, 24855065
Follows, from another pathway: NS5 is exported from nucleus (in Maturation of DENV proteins)

Step 16. NS3 binds PDCD6IP
Programmed cell death 6-interacting protein (PDCD6IP, ALIX) is an accessory protein interacting with components of both ESCRT-I and ESCRT-III complexes of the ESCRT pathway (Martin-Serrano et al., 2003). DENV NS3 binds PDCD6IP, an interaction occurring during late infection or at viral egress that is critical for viral propagation, as its downregulation significantly reduces viral titer. The mechanism of this interaction is unclear (Khadka et al., 2011; Thepparit et al., 2019; reviewed in Rivera-Cuevas & Carruthers, 2023). Increased PDCD6IP expression has been found already in early phases of DENV infection (Pattanakitsakul et al., 2010). Data from Yellow Fever Virus (YFV) point to a role of this reaction in virion egress (Carpp et al., 2011).
Inputs: PDCD6IP [cytosol] + K27polyUb-NS3 (Unknown) [endoplasmic reticulum membrane]
Outputs: NS3:PDCD6IP [cytosol]
Where:
  K27polyUb-NS3 (Unknown): with ubiquitinylated lysine
  NS3:PDCD6IP = complex of PDCD6IP, K27polyUb-NS3 (Unknown)
Evidence (PubMed): 21044891, 37141275, 20669987, 21911577, 14519844, 30599162
Follows, from another pathway: NS345:NS2B cleaves NS345 (in Maturation of DENV proteins)

Step 17. NS1 binds COG1
DENV NS1 binds to Conserved oligomeric Golgi complex subunit 1 (COG1) which has a role in Golgi function as part of the COG complex (Dechtawewat et al., 2016).
Inputs: NS1 dimer + COG1
Outputs: NS1:COG1
Location: endoplasmic reticulum-Golgi intermediate compartment membrane
Where:
  NS1:COG1 = complex of NS1 dimer, COG1
Evidence (PubMed): 27108190
Follows, from another pathway: NS1 forms a dimer lipoparticle (in Maturation of DENV proteins)

Step 18. NS3 binds NRBP1
The NS3 protein from Dengue serotype-2 (DENV-2) NG-C strain binds the human Nuclear receptor-binding protein (NRBP), possibly affecting ER-Golgi trafficking. This interaction was confirmed in baby hamster kidney (BHK) and African green monkey kidney (COS-7) cells transfected with NS3 and human NRBP (Chua et al., 2004).
Inputs: K27polyUb-NS3 (Unknown) [endoplasmic reticulum membrane] + NRBP1 dimer [cytosol]
Outputs: NS3:NRBP1 [endoplasmic reticulum membrane]
Where:
  NRBP1 dimer = complex of 2 NRBP1
  NS3:NRBP1 = complex of K27polyUb-NS3 (Unknown), NRBP1 dimer
Evidence (PubMed): 15084397
Follows, from another pathway: NS345:NS2B cleaves NS345 (in Maturation of DENV proteins)

Step 19. NS3 binds HSPA8
In human embryonic kidney (HEK) 293T cells, DENV-2 (TSV01 strain) NS3 protein interacts with Heat shock cognate 71 kDa protein (HSPA8, HSC70), suggesting that NS3 affects the biogenesis and function of host miRNAs (Kakumani et al., 2015).
Inputs: K27polyUb-NS3 (Unknown) [endoplasmic reticulum membrane] + HSPA8(2-646) [cytosol]
Outputs: NS3:HSPA8 [endoplasmic reticulum membrane]
Where:
  NS3:HSPA8 = complex of K27polyUb-NS3 (Unknown), HSPA8(2-646)
Evidence (PubMed): 26221025
Follows, from another pathway: NS345:NS2B cleaves NS345 (in Maturation of DENV proteins)

Step 20. C binds HNRNPK
In human 293T and hamster BHK cells, Dengue virus 2 (DENV-2) capsid (core, C) protein binds to heterogeneous nuclear ribonucleoprotein K (HNRNPK) (Chang et al., 2001). Subsequent research on DENV-2 in human A549 and monkey Vero cells showed that HNRNPK translocates to the cytoplasm during infection and that its depletion inhibits viral multiplication, indicating it is a host factor required for DENV replication (Brunetti et al., 2015; reviewed in Wang et al., 2022).
Inputs: HNRNPK + C dimer
Outputs: C:HNRNPK
Location: nucleoplasm
Where:
  C:HNRNPK = complex of HNRNPK, C dimer
Evidence (PubMed): 11747608, 36119073, 25865411
Follows, from another pathway: C dimer localizes to nucleus (in Maturation of DENV proteins)

Step 21. NS3 binds FASN dimer
DENV NS3 binds Fatty acid synthase (FASN) and recruits it to the DENV replication complex, allowing fatty acid biosynthesis to support ER membrane remodeling. In vitro, NS3 also enhances catalytic activity of FASN (Heaton et al., 2010). In mosquito cells cellular membranes showed a FASN‐dependent enrichment in lipids and lipid signaling (Perera et al., 2012; reviewed in Fernández-Oliva et al., 2019).
Inputs: FAS dimer [cytosol] + K27polyUb-NS3 (Unknown) [endoplasmic reticulum membrane]
Outputs: NS3:FASN [cytosol]
Where:
  FAS dimer = complex of 2 FASN {O-phosphopantetheine-L-serine at 2156}
  NS3:FASN = complex of FAS dimer, K27polyUb-NS3 (Unknown)
Evidence (PubMed): 20855599, 30585688, 22457619
Follows, from another pathway: NS345:NS2B cleaves NS345 (in Maturation of DENV proteins); Formation of fatty acid synthase (FAS) dimer (in Fatty acyl-CoA biosynthesis)

Step 22. Secreted NS1 binds 10xCbxE-F2(44-622)
Dengue virus NS1 protein binds to prothrombin (Factor II, F2) and inhibits its activation, which may contribute to hemorrhage in Dengue fever patients. This result was obtained from experiments with the Dengue serotype-2 (DENV-2) PL046 strain (Lin et al., 2012).
Inputs: 10xCbxE-F2 + NS1:HDL
Outputs: NS1:10xCBxE-F2
Location: extracellular region
Where:
  10xCbxE-F2: with L-gamma-carboxyglutamic acid at 75, L-gamma-carboxyglutamic acid at 72, L-gamma-carboxyglutamic acid at 69, L-gamma-carboxyglutamic acid at 68, L-gamma-carboxyglutamic acid at 63, L-gamma-carboxyglutamic acid at 62, L-gamma-carboxyglutamic acid at 59, L-gamma-carboxyglutamic acid at 57, L-gamma-carboxyglutamic acid at 50, L-gamma-carboxyglutamic acid at 49
  NS1:10xCBxE-F2 = complex of 10xCbxE-F2, NS1:HDL
Evidence (PubMed): 22138554
Follows, from another pathway: Secreted NS1 binds to HDL (in Maturation of DENV proteins)

Step 23. E binds TAL1
DENV envelope (E) protein binds to T-cell acute lymphocytic leukemia protein 1 (TAL1). TAL1 normally localizes to the nucleus but in DENV-infected leukemia cells it co-immunoprecipitated with DENV E protein, associating with it at punctate structures in the cytosol. This could potentially affect the availability of free TAL1 and impede the process of megakaryopoiesis. This result was obtained from experiments with the Dengue serotype-2 (DENV-2) P23085 strain (Banerjee et al., 2020).
Inputs: TAL1 [cytosol] + N-glycan myristoyl-E (Unknown) [endoplasmic reticulum membrane]
Outputs: E:TAL1 [endoplasmic reticulum membrane]
Where:
  N-glycan myristoyl-E (Unknown): with N4-glycosyl-L-asparagine at 347, N4-glycosyl-L-asparagine at 433, N-myristoylglycine
  E:TAL1 = complex of TAL1, N-glycan myristoyl-E (Unknown)
Evidence (PubMed): 33177556
Follows, from another pathway: NMT1 myristoylates E (in Maturation of DENV proteins)

Step 24. NS4A binds AUP1
DENV NS4A protein associates with unmodified Lipid droplet-regulating VLDL assembly factor AUP1 (but not with its ubiquitin-modified variant). This interaction apparently increases AUP1 acyltransferase activity, enhancing the induction of lipophagy which facilitates production of virus progeny particles (Zhang et al., 2018).
Inputs: AUP1 + NS4A (Unknown)
Outputs: NS4A:AUP1
Location: endoplasmic reticulum membrane
Where:
  NS4A:AUP1 = complex of AUP1, NS4A (Unknown)
Evidence (PubMed): 29902443
Follows, from another pathway: NS2B3 cleaves NS4AB (in Maturation of DENV proteins)

Step 25. NS5 interacts with Spliceosome
Nuclear DENV NS5 protein binds to the components CD2BP2 and DDX23 of the Spliceosomal Intermediate C (Bact) Complex, interfering with cellular splicing, and apparently producing a less restrictive environment for viral replication (De Maio et al., 2016).
Inputs: Bact complex + NS5 (Unknown)
Outputs: NS5:Spliceosomal Intermediate C Complex
Location: nucleoplasm
Where:
  Bact complex = complex of NTC complex, SRSF2, AQR, RNPS1, ELAVL2, capped, methylated pre-mRNA:CBC Complex, U2AF1,U2AF1L4, SRSF6, Cleavage and Polyadenylation Complex, SRSF4, SRSF3, EIF4A3(1-411), CWC22, CWC27, ALYREF, SRSF11, BUD31, YBX1, SUGP1, SRRT, U5 snRNP, DNAJC8, DHX9, CWC25, SRSF9, GPKOW, SRSF7, SNW1, SRSF1, DHX16, HNRNPUL1, U2AF2, PPIL, SRRM1:SRRM2, ISY1, hTra2, ELAVL1, PRCC, CCAR1, U2 snRNP, CDC40, RBM5, SRSF5, FUS, PPIE, DHX38, CD2BP2, U6 snRNA (X59362), hnRNP proteins, CRNKL1, RBM22, XAB2
  NTC complex = complex of WBP11, HSPA8(2-646), 4 PRPF19, BCAS2, CTNNBL1, PLRG1, PQBP1, CDC5L, CWC15
  capped, methylated pre-mRNA:CBC Complex = complex of pre-mRNA, capped and methylated, Cap Binding Complex (CBC), RNA Polymerase II holoenzyme complex (hyperphosphorylated):TFIIF complex
  Cap Binding Complex (CBC) = complex of NCBP2, NCBP1
  RNA Polymerase II holoenzyme complex (hyperphosphorylated):TFIIF complex = complex of p-POLR2, TFIIF
  p-POLR2 = complex of POLR2J, POLR2G, POLR2H, POLR2E, POLR2L, POLR2B, POLR2K, POLR2I, POLR2D, p-S2,S5(CTD)-POLR2A, POLR2F, POLR2C
  p-S2,S5(CTD)-POLR2A: with O-phospho-L-serine at 1843, O-phospho-L-serine at 1847, O-phospho-L-serine at 1850, O-phospho-L-serine at 1857, O-phospho-L-serine at 1861, O-phospho-L-serine at 1864, O-phospho-L-serine at 1868, O-phospho-L-serine at 1871, O-phospho-L-serine at 1875, O-phospho-L-serine at 1878, O-phospho-L-serine at 1882, O-phospho-L-serine at 1889, O-phospho-L-serine at 1892, O-phospho-L-serine at 1896, O-phospho-L-serine at 1899, O-phospho-L-serine at 1906, O-phospho-L-serine at 1910, O-phospho-L-serine at 1913, O-phospho-L-serine at 1917, O-phospho-L-serine at 1920, O-phospho-L-serine at 1924, O-phospho-L-serine at 1927, O-phospho-L-serine at 1931, O-phospho-L-serine at 1934
  TFIIF = complex of GTF2F2, GTF2F1
  U2AF1,U2AF1L4 = any of U2AF1, U2AF1L4
  Cleavage and Polyadenylation Complex = complex of PAPOLA, PABPN1, CF I, CSTF hexamer, Cleavage and polyadenylation specificity factor, CF II
  CF I = complex of CPSF6-1, NUDT21, CPSF7, CPSF6-2
  CSTF hexamer = complex of 2 CSTF heterotrimer
  CSTF heterotrimer = complex of CSTF3, CSTF2,CSTF2T, CSTF1
  CSTF2,CSTF2T = any of CSTF2, CSTF2T
  Cleavage and polyadenylation specificity factor = complex of WDR33, CPSF3, FIP1L1, CPSF1, SYMPK, CPSF4, CPSF2
  CF II = complex of CLP1, PCF11
  U5 snRNP = complex of PRPF8, U5 snRNA (X04293), DDX23, SNRNP200, TXNL4A, SNRNP40, EFTUD2, PRPF6, snRNP Sm core complex
  snRNP Sm core complex = complex of 2xMe-SNRPD1, SNRPE, SNRPG, Me2-R108,R112-SNRPB, SNRPF, SNRPD2, 2xMe-SNRPD3
  2xMe-SNRPD1: with 2 x monomethylated residue
  Me2-R108,R112-SNRPB: with symmetric dimethyl-L-arginine at 108, symmetric dimethyl-L-arginine at 112
  2xMe-SNRPD3: with 2 x monomethylated residue
  PPIL = any of PPIL1, PPIL3, PPIL4, PPIL6
  SRRM1:SRRM2 = complex of SRRM2, SRRM1
  U2 snRNP = complex of SNRPA1, RBM17, SF3A, PUF60, SMNDC1, U2 Sm core complex, CHERP, U2 snRNA (X59360), SF3B, U2SURP, DDX46, DHX15, SNRPB2, PHF5A
  SF3A = complex of SF3A1, SF3A2, SF3A3
  U2 Sm core complex = complex of 2xMe-SNRPD1, SNRPE, SNRPG, Me2-R108,R112-SNRPB,SNRPN, SNRPF, SNRPD2, 2xMe-SNRPD3
  Me2-R108,R112-SNRPB,SNRPN = any of Me2-R108,R112-SNRPB, Me2-R108,R112-SNRPN
  Me2-R108,R112-SNRPN: with symmetric dimethyl-L-arginine at 108, symmetric dimethyl-L-arginine at 112
  SF3B = complex of SF3B3, SF3B6, SF3B5, SF3B2, DDX42, SF3B4, SF3B1
  hnRNP proteins = complex of HNRNPA1(2-372), HNRNPK, RBMX, PCBP2, DDX5, HNRNPC, HNRNPL, HNRNPD(1-355), HNRNPH1, HNRNPM, PCBP1, HNRNPA0, HNRNPA3, HNRNPF, HNRNPR, HNRNPU, HNRNPA2B1, HNRNPH2, PTBP1
  NS5:Spliceosomal Intermediate C Complex = complex of Bact complex, NS5 (Unknown)
Evidence (PubMed): 27575636
Follows, from another pathway: NS5 localizes to nucleus (in Maturation of DENV proteins)

Step 26. NS5 binds TJP1
In human (HeLa), monkey (Cos-7), and canine (MDCK) cell lines, Dengue virus 2 (strain TSV01) NS5 protein binds to ZO-1 and co-localizes with it in the nucleus; this interaction may potentially manipulate cell proliferation and junction permeability (Ellencrona et al., 2009). In subconfluent cell cultures or at sites of monolayer wounding, ZO-1 can localize to the nucleus, a phenomenon linked to the remodeling of cell-cell contacts (Gottardi et al., 1996). ZO-1 regulates the nuclear accumulation of the transcription factor ZONAB by sequestering it in the cytoplasm, and reduced nuclear ZONAB levels inhibit proliferation of MDCK epithelial cells (Balda et al., 2003).
Inputs: TJP1 + NS5 (Unknown)
Outputs: NS5:TJP1
Location: nucleoplasm
Where:
  NS5:TJP1 = complex of TJP1, NS5 (Unknown)
Evidence (PubMed): 8855257, 19199833, 12566432
Follows, from another pathway: NS5 localizes to nucleus (in Maturation of DENV proteins)

Step 27. C binds PEX19
Cytosolic DENV capsid (C) protein from the DENV-2 GI:323448 strain binds Peroxisomal biogenesis factor 19 (PEX19) in human cell lines (You et al., 2015; Farelo et al., 2022). One study proposed that this interaction contributes to the impairment of peroxisome biogenesis observed in DENV infection (You et al., 2015). However, a later study challenged this, demonstrating with ZIKV C protein that peroxisome biogenesis is impaired even when the C-PEX19 interaction is disrupted, leaving the biological significance of the interaction unclear (Farelo et al., 2022).
Inputs: PEX19 {S-farnesyl-L-cysteine at 296} + C dimer
Outputs: C:PEX19
Location: cytosol
Where:
  C:PEX19 = complex of PEX19 {S-farnesyl-L-cysteine at 296}, C dimer
Evidence (PubMed): 35215846, 26423946
Follows, from another pathway: NS2B3 cleaves prepro-C at the C-prM junction (in Maturation of DENV proteins)

Members (sub-pathways included) (260): AGRN, ALYREF, APOA1, AQR, ATG14, AUP1, BCAS2, BECN1, BUD31, C1QA, C1S, C4A, C4B, C4BPA, C4BPB, CAMK2A, CAMK2B, CAMK2D, CAMK2G, CCAR1, CD2BP2, CDC40, CDC5L, CDC73, CGAS, CHERP, CLEC5A, CLP1, CLU, COG1, CPSF1, CPSF2, CPSF3, CPSF4, CPSF6, CPSF7, CRNKL1, CSTF1, CSTF2, CSTF2T, CSTF3, CTNNB1, CTNNBL1, CTR9, CWC15, CWC22, CWC25, CWC27, DAXX, DDX23, DDX3X, DDX42, DDX46, DDX5, DHX15, DHX16, DHX38, DHX9, DNAJC8, DYNLT1, EFTUD2, EIF4A3, ELAVL1, ELAVL2, EXOC1, F2, FASN, FIP1L1, FUS, GBF1, GPC1, GPC2, GPC3, GPC4, GPC5, GPC6, GPKOW, GRPEL1, GTF2F1, GTF2F2, H2AC1, H2AC11, H2AC12, H2AC14, H2AC18, H2AC20, H2AC21, H2AC25, H2AC4, H2AC6, H2AC7, H2BC1, H2BC11, H2BC12, H2BC13, H2BC14, H2BC15, H2BC17, H2BC18, H2BC21, H2BC26, H2BC3, H2BC4, H2BC5, H2BC9, H3C1, H3C15, H4C1, HNRNPA0, HNRNPA1, HNRNPA2B1, HNRNPA3, HNRNPC, HNRNPD, HNRNPF, HNRNPH1, HNRNPH2, HNRNPK, HNRNPL, HNRNPM, HNRNPR, HNRNPU, HNRNPUL1, HSP90AA1, HSP90AB1, HSPA8, HSPG2, IFIH1, IKBKE, ISY1, LEO1, LY96, MAPKAP1, MAVS, MBL2, MLST8, MMP9, MTOR, NCBP1, NCBP2, NEK2, NFKBIA, NFKBIB, NRBP1, NUDT21, PABPN1, PAF1, PAPOLA, PCBP1, PCBP2, PCF11, PDCD6IP, PEX19, PHF5A, PIK3C3, PIK3R4, PLRG1, PML, POLR2A, POLR2B, POLR2C, POLR2D, POLR2E, POLR2F, POLR2G, POLR2H, POLR2I, POLR2J, POLR2K, POLR2L, PPIE, PPIL1, PPIL3, PPIL4, PPIL6, PQBP1, PRCC, PRPF19, PRPF6, PRPF8, PRR5, PTBP1, PUF60, RBM10, RBM17, RBM22, RBM5, RBMX, RETREG1, RICTOR, RIPK1, RNPS1, RPL18, RPTOR, RTF1, SDC1, SDC2, SDC3, SDC4, SF3A1, SF3A2, SF3A3, SF3B1, SF3B2, SF3B3, SF3B4, SF3B5, SF3B6, SKIC8, SMNDC1, SNRNP200, SNRNP40, SNRPA1, SNRPB, SNRPB2, SNRPD1, SNRPD2, SNRPD3, SNRPE, SNRPF, SNRPG, SNRPN, SNW1, SRRM1, SRRM2, SRRT, SRSF1, SRSF11, SRSF2, SRSF3, SRSF4, SRSF5, SRSF6, SRSF7, SRSF9, STAT2, STING1, SUGP1, SYMPK, TAL1, TAOK1, TJP1, TLR4, TRIM25, TXNL4A, U2AF1, U2AF1L4, U2AF2, U2SURP, UBE2I, UBR4, VIM, VTN, WBP11, WDR33, X04293, X59360, X59362, XAB2, YBX1
Dengue virus 2 Thailand/16681/84 genes: Unknown
dengue virus type 2 genes: DENCMEMSB